Compound: 6-Imino-5-oxocyclohexa-1,3-dienecarboxylate
KEGG compound C04584

## Properties
Formula: C7H5NO3
Exact mass: 151.0269
Mol weight: 151.1195

## Reactions
3-Hydroxyanthranilate + Oxygen <=> 6-Imino-5-oxocyclohexa-1,3-dienecarboxylate + Hydrogen peroxide (R02666, EC 1.10.3.5)

## Cross-references
PubChem: 7185
ChEBI: 15953
3DMET: B00735
NIKKAJI: J2.752.140A
